# L-Phenylalanine:oxygen oxidoreductase (deaminating)
KEGG reaction R00689

Equation:
L-Phenylalanine + H2O + Oxygen <=> Phenylpyruvate + Ammonia + Hydrogen peroxide

Compounds:
H2O (C00001, H2O)
Oxygen (C00007, O2)
Ammonia (C00014, NH3)
Hydrogen peroxide (C00027, H2O2)
L-Phenylalanine (C00079, C9H11NO2)
Phenylpyruvate (C00166, C9H8O3)

Substrate-product pairs:
L-Phenylalanine / Phenylpyruvate (RC00006)
Oxygen / Hydrogen peroxide (RC02755)

Pathways:
Phenylalanine metabolism (map00360)
Phenylalanine, tyrosine and tryptophan biosynthesis (map00400)
Metabolic pathways (map01100)

Enzymes:
L-amino-acid oxidase (EC 1.4.3.2)

Orthologs:
L-amino-acid oxidase (IL4I1, K03334): human IL4I1

Cross-references:
RHEA: 61243
